Organism: Serratia proteamaculans 568
Source: RegPrecise 3
Regulator type: Transcription factor
Regulation mode: repressor
Size: 2 genes in 1 operons
Method: comparative genomics reconstruction; positions are relative to the first gene's start codon

Regulated operons:
- nhaX-malY. Site: TCATGAAACCGATTACATGG at -100 (score 6.6). Genes: nhaX (Spro_3617): Predicted sugar transporter, Na+/H+ antiporter family; malY (Spro_3618): beta-cystathionase; Maltose regulon modulator.

Regulon: STM1555 regulon
Biological process: Sugar utilization
Regulator family: LacI
Regulator locus tag: Spro_3616
Regulog: STM1555 - Enterobacteriales
